Schematic model depicting the key findings of this study
Decoding the tumor microenvironment remodeling orchestrated by CLEC3B+ inflammatory cancer-associated fibroblasts in lung adenocarcinoma immunotherapy: elucidation from pan-cancer spatially single-cell transcriptomics landscape. Shan Li, et al. J Transl Med. 2026;24(NA). PMC12918745, F9

Schematic model depicting the key findings of this study. Silencing CLEC3B in CAFs could cause less direct binding to SOCS3 and less destabilizing SOCS3, thereby diminishing its ubiquitin-proteasomal degradation and upregulating SOCS3. Upregulation of SOCS3 then could inactivate JAK2–STAT3 signaling pathway, causing the reductions of pro-immune cytokines and resulting in inactivated CD8+ T cells. The inactivated CD8+ T cells would secrete less cytokines and release more exhausted molecules, which finally led to immunosuppression and immune escape of LUAD tumor cells

Candidate Homo sapiens genes, from OCR of the figure and alias matching: CLEC3B, SOCS3, JAK2, STAT3, GZMB, CTLA4, LAG3
